Lipopolysaccharide biosynthesis in Burkholderia cenocepacia (strain HI2424)

Class: Bacterial outer membrane biogenesis

Member: 2-dehydro-3-deoxyphosphooctonate aldolase, gene kdsA (Bcen2424_2108), UniProt A0K8N2, EC 2.5.1.55
  D-arabinose 5-phosphate + phosphoenolpyruvate + H2O = 3-deoxy-alpha-D-manno-2-octulosonate-8-phosphate + phosphate [RHEA:14053]
  Location: Cytoplasm
  Evidence for the pathway: by sequence model
Member: 3-deoxy-manno-octulosonate cytidylyltransferase, gene kdsB (Bcen2424_2547), UniProt A0K9X0, EC 2.7.7.38
  3-deoxy-alpha-D-manno-oct-2-ulosonate + CTP = CMP-3-deoxy-beta-D-manno-octulosonate + diphosphate [RHEA:23448]
  Location: Cytoplasm
  Function: Activates KDO (a required 8-carbon sugar) for incorporation into bacterial lipopolysaccharide in Gram-negative bacteria.
  Evidence for the pathway: by sequence model
